Transcription factor: HOPX (HOP homeobox)
Species: Homo sapiens
Database: TRRUST v2
Content: regulatory links found by sentence-based text mining and checked by hand

Activated targets (2):
- LORICRIN (loricrin cornified envelope precursor protein): PMID 21256618
- FLG (filaggrin): PMID 21256618

Repressed targets (1):
- FOS (Fos proto-oncogene, AP-1 transcription factor subunit): PMID 19173292
